accA3-accD6 (Biotin-dependent acyl-coenzyme A carboxylase alpha3 subunit, P96890, P9WQH5), Mycobacterium tuberculosis H37Rv

Lipid metabolism enzyme curated in SwissLipids (SLC:000000034). Curated reactions: 2.

- acetyl-CoA + ATP + bicarbonate => ADP + phosphate + malonyl-CoA + H+ [RHEA:11309]
- ATP + propionyl-CoA + bicarbonate => methylmalonyl-CoA + H+ + ADP + phosphate [RHEA:43661]